# HCMV CEACAM1-like protein
KEGG ortholog K21041
Symbol: UL7_8
